MNXR206984: reaction in the MetaNetX namespace

Reaction: trans-lactone-fluvastatin [side 1] = trans-lactone-fluvastatin [side 2]
Mass and charge balanced. Transport between compartments.
Compounds:
- trans-lactone-fluvastatin (MNXM1583106; vmhM:tlacfvs), C24H23FNNaO3, charge 0, SMILES CC(C)N1C2=CC=CC=C2C(C2=CC=C(F)C=C2)=C1/C=C/C1CC([O-])CC(=O)O1.[Na+]

The same reaction in each source database:
- VMH TLACFVSitr: trans-lactone-fluvastatin [endoplasmic reticulum] => trans-lactone-fluvastatin [cytosol]
- VMH TLACFVStev: trans-lactone-fluvastatin [cytosol] => trans-lactone-fluvastatin [extracellular]
